Itsn2: innate immunity interactions
Curated in InnateDB. Organism: Mus musculus.

Eed physically associates with Itsn2 (physical association). coimmunoprecipitation, stem cell, embryo, PMID 24457600